Pccb, propionyl Coenzyme A carboxylase, beta polypeptide (Mus musculus)
============================================================

Lipid-related gene in the LIPID MAPS Proteome Database (LMP000596). Gene ID 66904. UniProt Q99MN9.

Synonyms: 1300012P06Rik; AI314687; R74805
Alternate names: propionyl-CoA carboxylase beta chain, mitochondrial; PCCase subunit beta; propanoyl-CoA:carbon dioxide ligase subunit beta
Map Location: 9 E4 9
EC Number: 6.4.1.3
Catalytic Activity: ATP + propanoyl-CoA + HCO(3)(-) = ADP + phosphate + (S)-methylmalonyl-CoA.
Pathway: Metabolic intermediate metabolism; propanoyl-CoA degradation; succinyl-CoA from propanoyl-CoA: step 1/3.
Similarity: Belongs to the AccD/PCCB family. {ECO:0000305}.
Similarity: Contains 1 carboxyltransferase domain. {ECO:0000305}.
Subcellular Location: Mitochondrion matrix {ECO:0000250}.
Subunit: Probably a dodecamer composed of six biotin-containing alpha subunits and six beta subunits. {ECO:0000250}.
Tissue Specificity: Broadly expressed. Most abundantly expressed in the kidney, liver, small intestine and stomach. {ECO:0000269 PubMed:11245989}.
KEGG pathways: Carbon metabolism; Glyoxylate and dicarboxylate metabolism
BioCyc pathways: isoleucine degradation
Reactome pathways: Biotin transport and metabolism
GO function: ATP binding (IEA); propionyl-CoA carboxylase activity (ISS)
GO process: metabolic process (ISS)
GO component: mitochondrion (IDA)
Domains: Acetyl-coenzyme A carboxyltransferase, C-terminal; Acetyl-coenzyme A carboxyltransferase, N-terminal; Carboxyl transferase; ClpP/crotonase-like domain